Organism: Homo sapiens
Category: Drug Action

## Compounds and other labels in the diagram
Cobalt

Pathway: Cobalt Drug Metabolism Action Pathway (SMP0145186, PW146854)